folate polyglutamylation

Source: MetaCyc pathway diagram

Identifier: PWY-2161

Processes:
1. glu + a tetrahydrofolate + ATP => phosphate + a tetrahydrofolate + ADP
   catalysed by: folylpoly-α-glutamate synthetase; folylpolyglutamate synthetase [mitochondrion]; FolC (needs or is activated by K+, Mg2+); folylpolyglutamate synthetase; FolC (needs or is activated by Mg2+, K+) (inhibited by 7,8-dihydrofolate monoglutamate, 10-formyl-tetrahydropterote, 5-methyltetrahydropteroyl mono-L-glutamate, 7,8-dihydropteroate, 10-methyl-5,6,7,8-tetrahydropteroylglutamate); FolC; folylpolyglutamate synthase [mitochondrion]; folylpolyglutamate synthetase [chloroplast intermembrane space]
2. ser + a tetrahydrofolate <=> H2O + a 5,10-methylenetetrahydrofolate + gly
   catalysed by: GlyA; SHMT; serine hydroxymethyltransferase 1; serine hydroxymethyltransferase [mitochondrion]; GlyA (needs or is activated by PLP) (inhibited by chloride, D-ala, methylmethanethiosulfonate, 5,5'-dithio-bis-2-nitrobenzoate); serine hydroxymethyltransferase (needs or is activated by a tetrahydrofolate) (inhibited by PLP, K+, Ca2+, glyoxylate, Na+); serine hydroxymethyltransferase, mitochondrial; serine hydroxymethyltransferase (needs or is activated by PLP) (inhibited by pyridoxamine 5'-phosphate); serine hydroxymethyltransferase, cytosolic
3. a 5,10-methylenetetrahydrofolate + glu + ATP => ADP + a 5,10-methylenetetrahydrofolate + phosphate
   catalysed by: FolC
4. a tetrahydrofolate + ATP + formate => phosphate + ADP + a 10-formyltetrahydrofolate
   catalysed by: 10-formyltetrahydrofolate synthetase; Fhs (needs or is activated by K+, ammonium) (inhibited by phosphate); FtfL; C1-THF synthase
5. glu + ATP + a 10-formyltetrahydrofolate => phosphate + a 10-formyltetrahydrofolate + ADP
   catalysed by: folylpolyglutamate synthetase; folylpolyglutamate synthetase [mitochondrion]; folylpolyglutamate synthase [mitochondrion]; FolC (needs or is activated by K+, Mg2+); folylpolyglutamate synthetase [chloroplast intermembrane space]; FolC
